Ortholog: bis(5'-nucleosidyl)-tetraphosphatase
KEGG ortholog K01518
Symbol: NUDT2
EC: 3.6.1.17

## Reactions catalysed
- P1,P4-Bis(5'-adenosyl)tetraphosphate + H2O <=> ATP + AMP (R00184)
- P1,P4-Bis(5'-uridyl) tetraphosphate + H2O <=> UTP + UMP (R00969)
- P1,P4-Bis(5'-guanosyl) tetraphosphate + H2O <=> GTP + GMP (R01232)
- P1,P4-Bis(5'-xanthosyl) tetraphosphate + H2O <=> XTP + Xanthosine 5'-phosphate (R02805)

## Pathways
- Purine metabolism (map00230)
- Pyrimidine metabolism (map00240)
- Metabolic pathways (map01100)

## Diseases
- Syndromic intellectual developmental disorder (H02463)

## Functional classification
- Enzymes > 3. Hydrolases > 3.6  Acting on acid anhydrides > 3.6.1  In phosphorus-containing anhydrides > 3.6.1.17  bis(5'-nucleosyl)-tetraphosphatase (asymmetrical)

## Genes in model organisms
- Homo sapiens (human): NUDT2
- Mus musculus (house mouse): Nudt2
- Drosophila melanogaster (fruit fly): Datp
- Caenorhabditis elegans (nematode): ndx-4
- Rattus norvegicus (rat): Nudt2
- Danio rerio (zebrafish): nudt2

## Cross-references
- GO: 0004081

## References
- Abdelghany HM et al. Cloning, characterisation and crystallisation of a diadenosine 5',5"'-P(1),P(4)-tetraphosphate pyrophosphohydrolase from Caenorhabditis elegans. Biochim Biophys Acta 1550:27-36 (2001) doi:10.1016/S0167-4838(01)00263-1
